PTPRC: innate immunity interactions
Curated in InnateDB. Organism: Homo sapiens.

CD22 interacts with PTPRC (physical association). pull down, B cell, B-lymphoblastoid cell line, PMID 16408005; anti bait coimmunoprecipitation, T cell, T-lymphocyte cell line, PMID 7537381; anti bait coimmunoprecipitation, B cell, Burkitt lymphoma cell line, PMID 15240561; affinity chromatography technology, PMID 10228003; anti bait coimmunoprecipitation, PMID 10648410
FLOT1 interacts with PTPRC (physical association). anti bait coimmunoprecipitation, T cell, peripheral blood mononuclear cell, PMID 17634952
IRAK4 physically interacts with PTPRC (physical interaction). coimmunoprecipitation, T cell, T lymphocyte, PMID 16574867
LGALS1 interacts with PTPRC (physical association). cross-linking study, dendritic cell, monocyte-derived dendritic cell, PMID 19635795; coimmunoprecipitation, T cell, acute lymphoblastic leukemia cell line, PMID 10490978; affinity chromatography technology, PMID 10490978
LGALS3 interacts with PTPRC (physical association). pull down, T cell, acute lymphoblastic leukemia cell line, PMID 16393961
Phosphorylation of Lyn by PTPRC (dephosphorylation; PTPRC as enzyme, Lyn as enzyme target). dephosphorylation reaction, mononuclear cell, bone marrow, PMID 11201744
Phosphorylation of Jak2 by PTPRC (dephosphorylation; PTPRC as enzyme, Jak2 as enzyme target). dephosphorylation reaction, mononuclear cell, bone marrow, PMID 11201744